Pathway figure: Relationships between DNA methylation and adhesion, invasion and metastasis of HCC
Paper: Comprehensive review and updated analysis of DNA methylation in hepatocellular carcinoma: From basic research to clinical application. Lin Su, et al. Clin Transl Med. 2024 Nov;14(11). PMC11513202, F3
Possible Homo sapiens genes, matched automatically to the figure's text: CDH1, CDH15, TIMP3, PLG, MMP1, MMP3, EMX1, EGFR

Caption: Relationships between DNA methylation and adhesion, invasion and metastasis of HCC. DNA hypermethylation considerably decreases the expression of E‐cadherin, M‐cadherin and H‐cadherin protein, then diminishing the adhesive capacity of tumour cells to a certain extent and enhancing their invasive and metastatic potential. Meanwhile, hypermethylation of TIMP3 and TFPI‐2 gene promoter significantly decreases their protein expression, then reduces the expression of TNF‐α receptor in HCC cells and increases the expression of MMP1, MMP3, plasmin and trypsin, finally promoting the invasion and metastasis of HCC cells. Besides, DNA hypermethylation‐activated full‐length empty spiracles homeobox 1 (EMX1) binds to the EGFR promoter, enhancing EGFR transcription and activating the EGFR‐ERK signalling pathway, significantly promoting HCC invasion and metastasis
